Targeting metabolic pathways for extension of lifespan and healthspan across multiple species
Targeting metabolic pathways for extension of lifespan and healthspan across multiple species. Andrey A. Parkhitko, et al. Ageing Res Rev. ;64:101188-101188. PMC9038119, F4

Schematic representation of methionine metabolism. Underlined are metabolites and enzymes that were associated with lifespan extension. Red font color represents downregulation or depletion from food, while green font color represents overexpression or supplementation. In the methionine cycle, methionine is converted to S-adenosyl-l-methionine (SAM), which acts as a methyl donor for methyltransferases, forming S-adenosyl-l-homocysteine (SAH), and finally, homocysteine. Downregulation of methionine adenosyltransferase (SAMS) and S-adenosyl-l-homocysteine hydrolase (ACHY), and overexpression of Glycine N- methyltransferase (GNMT) were associated with lifespan extension. In the methionine salvage pathway, methionine can be regenerated from SAM, forming polyamines during the cycle. Supplementation of the polyamines spermine and spermidine was associated with lifespan extension in several species. In the transsulfuration pathway, homocysteine is converted into cysteine, which can then be metabolized into taurine, pyruvate, and glutathione. Upregulation of cystathionine-β-synthase (CBS) and glutamate-cysteine ligase (GCL), as well as supplementation with the cysteine donor N-acetylcysteine (NAC) were associated with lifespan increase.
